EC 4.6.1.19: ribonuclease T2 (BRENDA) (part 3 of 4)
Reaction: RNA + H2O = an [RNA fragment]-3'-nucleoside-3'-phosphate + a 5'-hydroxy-ribonucleotide-3'-[RNA fragment]

Murakami, H.; Goto, D.B.; Toda, T.; Chen, E.S.; Grewal, S.I.; Martienssen, R.A.; Yanagida, M. Ribonuclease activity of Dis3 is required for mitotic progression and provides a possible link between heterochromatin and kinetochore function (2007), PLoS ONE, 3, e317.
Organisms: Schizosaccharomyces pombe
Natural substrates and products: RNA + H2O -> ?
Variants: P509L (mutant contains a reduced RNase activity, the spindle-kinetochore interaction is abnormal in mutant cells, associated with mitotic arrest at a pre-anaphase stage); T808A (mutant contains a reduced RNase activity)
pH optimum: 7.6 (RNase assay)
Names used: Dis3 ribonuclease (member of the RNase II family); ribonuclease

Hillwig, M.; Rizhsky, L.; Wang, Y.; Umanskaya, A.; Essner, J.; MacIntosh, G. Zebrafish RNase T2 genes and the evolution of secretory ribonucleases in animals (2009), BMC Evol. Biol., 9, 170.
Organisms: Danio rerio
Protein: B8XY54, B8XY55, rnaset2 (B8XY56)
Substrates and products: RNA + H2O -> ?
Function: physiological function (the zebrafish genome contains two RNase T2 genes, RNase Dre1 and RNase Dre2. These genes are part of two phylogenetic clades, one conserved in all chordates (the RNase Dre2 clade), and another fish-specific (the RNase Dre1 clade). RNase T2 enzymes carry out a housekeeping function)
Expression: up-regulated (RNase Dre2 expressed in all developmental stages and peaking at 72 h, signal is lower at 5 and 12 h); up-regulated (strong expression of RNase Dre1 during all developmental stages analyzed (2, 5, 12, 24, 72 h after fertilization), with a peak of expression at 72 hours)
Source tissue: adult (in all tissues); brain; embryo (in all tissues); eye; eye (low level of RNase Dre1); gut; heart; liver; RNase Dre1 is absent from liver; muscle; ovary; ovary (low level of RNase Dre1); skin; skin (low level of RNase Dre1); testis
Subunits: x * 23700, calculated from sequence; x * 25400, calculated from sequence
Molecular weight: 23700 Da (sequence analysis); 23700 Da (x * 23700, calculated from sequence); 25400 Da (sequence analysis); 27300 Da (sequence analysis)
pH range: at an acidic pH stronger activities in the 20-30 kDa range that may correspond to RNase T2 enzymes
Cloning: using pGEM-T Easy vector
Purification: by gel filtration
Names used: ribonuclease T2; RNase Dre1; RNase Dre2; RNase T2

Koethke, S.; Koeck, M. The Solanum lycopersicum RNaseLER is a class II enzyme of the RNase T2 family and shows preferential expression in guard cells (2011), J. Plant Physiol., 168, 840-847.
Organisms: Solanum lycopersicum
Protein: rnaseLER (A0AQW5) (cv. Lukullus, single copy gene)
Function: physiological function (RNaseLER represents a constitutively expressed gene with a cell-specific role in stomata and trichomes and no involvement in stress responses)
Expression: treatments with abscisic acid, ethylene or other abiotic and biotic stress factors do not affect RNaseLER expression significantly
Localisation: endoplasmic reticulum
Source tissue: guard cell; low RNaseLER transcript abundances in almost all parts of tomato plants
Variants: transgenic Nicotiana benthamiana plants carrying the uidA reporter gene under the control of a 900-bp RNaseLER promoter sequence express the reporter gene predominantly in guard cells and trichomes
Cloning: DNA and amino acid sequence determination and analysis, constitutively expressed single copy gene, quantitative real-time RT-PCR expression analysis, expression of YFP-tagged enzyme under control of the 35S promoter in vector pCP60 in Nicotiana benthamiana leaves via transfection with Agrobacterium tumefaciens
Names used: the enzyme is a class II enzyme of the RNase T2 family; RNaseLER

Hillwig, M.S.; Contento, A.L.; Meyer, A.; Ebany, D.; Bassham, D.C.; Macintosh, G.C. RNS2, a conserved member of the RNase T2 family, is necessary for ribosomal RNA decay in plants (2011), Proc. Natl. Acad. Sci. USA, 108, 1093-1098.
Organisms: Arabidopsis thaliana
Protein: gene rns2
Natural substrates and products: RNS2 is not an acidic RNase
Function: evolution (RNS2 is part of a process that degrades rRNA to recycle its components and is conserved in all eukaryotes); malfunction (mutants lacking RNS2 activity accumulate RNA intracellularly, and rRNA in these mutants has a longer half-life, rns2 mutants display constitutive autophagy, phenotypes, overview); physiological function (RNS2, an intracellular RNase T2 from Arabidopsis thaliana, is essential for normal ribosomal RNA recycling. RNS2 is part of a process that degrades rRNA to recycle its components)
Localisation: endoplasmic reticulum (and derived structures, e.g. endoplasmic reticulum-derived bodies); vacuole
Source tissue: the enzyme is the main endoribonuclease activity in plant cells
Names used: the enzyme is a conserved member of the RNase T2 family; RNase T2; RNS2

Haud, N.; Kara, F.; Diekmann, S.; Henneke, M.; Willer, J.R.; Hillwig, M.S.; Gregg, R.G.; Macintosh, G.C.; Gaertner, J.; Alia, A.; Hurlstone, A.F. rnaset2 mutant zebrafish model familial cystic leukoencephalopathy and reveal a role for RNase T2 in degrading ribosomal RNA (2011), Proc. Natl. Acad. Sci. USA, 108, 1099-1103.
Organisms: Danio rerio
Protein: gene RNASET2
Function: malfunction (loss of rnaset2 in mutant zebrafish results in accumulation of undigested rRNA within lysosomes within neurons of the brain, the mutants show white matter lesions correlating with accumulation of amyloid precursor protein and astrocytes at sites of neurodegeneration)
Source tissue: brain; rnaset2 is expressed ubiquitously in zebrafish embryos and adults from conception; neuron
Variants: C184R (RNASET2C184R, harboring a missense mutation as identified from a patient with cystic leukoencephalopathy, signal is retained within the endoplasmic reticulum); T304A (naturally occuring mutation, inactivce mutant AO127. A mutation within codon 118 of the rnaset2 ORF creates a premature stop codon truncating the protein before its second conserved catalytic site, CAS II, resulting in loss of essential catalytic residues and results in a dramatic down-regulation of the rnaset2 messenger RNA)
Cloning: sequencing of a positional candidate zgc:113369, equivalent to rnaset2, expresison of myc-tagged wild-type and mutants in HEK-293 cells, phenotypes, overview
Names used: RNase T2

Luhtala, N.; Parker, R. T2 Family ribonucleases: ancient enzymes with diverse roles (2010), Trends Biochem. Sci., 35, 253-259.
Organisms: Aspergillus niger, Aspergillus oryzae, Entamoeba histolytica, Homo sapiens, Rhizopus niveus, Schistosoma mansoni, Bovine viral diarrhea virus 1, Classical swine fever virus
Protein: gene RNASET2 [Aspergillus niger, Aspergillus oryzae, Entamoeba histolytica, Homo sapiens, Rhizopus niveus, Schistosoma mansoni]; BVDV [Bovine viral diarrhea virus 1]; CSFV [Classical swine fever virus]
Natural substrates and products: the enzyme catalyzes the cleavage of ssRNA through a 2',3'-cyclic phosphate intermediate, producing mono- or oligonucleotides with a terminal 3' phosphate group [Homo sapiens, Entamoeba histolytica, Schistosoma mansoni, Aspergillus oryzae, Rhizopus niveus]
Substrates and products: the enzyme ACTIBIND is able to bind actin in vitro [Aspergillus niger]
Function: malfunction (RNaseT2 family members are implicated in human pathologies such as cancer and parasitic diseases. Humans lacking RNASET2 manifest a defect in neurological development, perhaps due to aberrant control of the immune system. Mutations in RNASET2 are identified as the causative lesion in an autosomal recessive disorder leading to cystic leukoencephalopathy, overview) [Homo sapiens]; comparisons of basic structure and function of RNaseT2 family members and their biological roles. Ribonucleases of the T2 family are transferase-type RNases and are classified by their similarity to the RNase T2 protein from Aspergillus oryzae [Homo sapiens, Aspergillus niger, Entamoeba histolytica, Schistosoma mansoni, Aspergillus oryzae, Rhizopus niveus, Bovine viral diarrhea virus 1, Classical swine fever virus]; physiological function (ACTIBIND inhibits the clonogenicity and invasiveness of various tumors in culture and in mouse models. ACTIBIND disrupts the fine actin networks at the interior of colon cancer cells. Interaction of RNaseT2 proteins with the actin cytoskeleton provides a possible mechanism for RNase-independent cytotoxicity) [Aspergillus niger]; physiological function (RNaseT2 omega-1 is the major component in priming dendritic cells for Th2 polarization of CD4+ T cells during infection, a process depending on the RNase activity of omega-1) [Schistosoma mansoni]; physiological function (RNaseT2 protein secreted by the purine auxotroph Entamoeba histolytica might function in scavenging purines from this amoeba's host) [Entamoeba histolytica]; physiological function (the envelope glycoprotein, termed Erns, has an RNaseT2 domain and ribonuclease activity, and is secreted by infected cells, the RNaseT2 protein induces cytotoxicity against host lymphocytes, but not epithelial cells, of various host species, and modulates host immune cell function) [Bovine viral diarrhea virus 1, Classical swine fever virus]; physiological function (the enzyme has a role in neural development) [Homo sapiens]
Localisation: extracellular (the enzyme is secreted) [Entamoeba histolytica, Schistosoma mansoni, Bovine viral diarrhea virus 1, Classical swine fever virus]
Source tissue: during a human infection this worm lays its eggs in its definitive mammalian host, and these eggs secrete a factor termed omega-1, which is a known RNaseT2 family member [Schistosoma mansoni]
Post-translational modification: glycoprotein [Bovine viral diarrhea virus 1, Classical swine fever virus]
Subunits: the enzyme shows a conserved alpha/beta core structure, identification of substrate binding regions, overview [Rhizopus niveus]
Names used: ACTIBIND [Aspergillus niger]; the enzyme belongs to the RNaseT2 enzyme family [Homo sapiens, Aspergillus niger, Entamoeba histolytica, Schistosoma mansoni, Aspergillus oryzae, Rhizopus niveus, Bovine viral diarrhea virus 1, Classical swine fever virus]; omega-1 [Schistosoma mansoni]; ribonuclease Rh [Rhizopus niveus]; RNaseT2 [Homo sapiens, Aspergillus niger, Entamoeba histolytica, Schistosoma mansoni, Aspergillus oryzae, Rhizopus niveus, Bovine viral diarrhea virus 1, Classical swine fever virus]; T2 ribonuclease [Aspergillus niger]

Polakowski, N.; Han, H.; Lemasson, I. Direct inhibition of RNAse T2 expression by the HTLV-1 viral protein Tax (2011), Viruses, 3, 1485-1500.
Organisms: Homo sapiens
Protein: gene RNASET2
Function: a reduction in the level of RNase T2 by Tax may play a role in adult T-cell leukemia, ATL, development, one of the primary diseases caused by human T cell leukemia virus type 1, HTLV-1, infection, ability of the viral protein to directly deregulate expression of specific cellular genes through interactions with numerous transcriptional regulators, e.g. the virally-encoded Tax protein, overview. Tax is renriched at the RNASET2 gene; physiological function (ribonuclease T2 is known to play a role in senescence in plants and possibly mammalian cells and may be an important tumor suppressor)
Expression: down-regulated (reduction in the level of RNase T2 by Tax protein from human T cell leukemia virus type 1)
Localisation: nucleus (RNase T2 is located within a region of the long arm of chromosome six that undergoes deletion or rearrangement in many cancers, including some cases of adult T-cell leukemia, ATL)
Source tissue: leukocyte; lymphocyte
Cloning: gene RNASET2, real-time PCR expression analysis
Names used: RNase T2

Kriz, M.; Snasel, J.; Kopecky, V.; Pav, O.; Rosenberg, I.; Stepanek, J. Structural changes of human RNase L upon homodimerization investigated by Raman spectroscopy (2012), Biochim. Biophys. Acta, 1824, 1039-1044.
Organisms: Homo sapiens
Substrates and products: assay substrate is 32P-labeled synthetic substrate r(C11U2C7)
Activators (+): 2'-5'-linked oligoadenylates (natural 2'-5'-linked tetraadenylates and three tetramers with 3'-end AMP units replaced with ribo-, arabino- and xylo-configured phosphonate analogues of AMP are enzyme activators with equal potency. The enzyme is activated by the binding of 2'-5'-linked oligoadenylates to the N-terminal ankyrin repeat domain, which causes the inactive monomer to form a catalytically active homodimer)
Function: physiological function (key enzyme in the defense system)
Source tissue: leukemia cell
Subunits: homodimer (active enzyme form); the estimated secondary structural composition of inactive monomeric RNase L is 44% alpha-helix, 28% beta-sheet, 17% beta-turns and 11% of unordered structures, whereas dimerization causes a slight decrease in alpha-helix and increase in beta-sheet (ca. 2%) content. Enzyme dimerization affects at least three Tyr, five Phe and two Trp residues. The alpha-beta structural switch may fix domain positions in the hinge region (residues ca. 336-363) during homodimer formation, Raman spectroscopy, overview
pH optimum: 7.4 (assay at)
Temperature optimum: 22 °C (assay at room temperature)
Cloning: expression of N-terminally His6-tagged enzyme in Escherichia coli strain BL21(DE3)
Purification: recombinant N-terminally His6-tagged enzyme from Escherichia coli strain BL21(DE3) by metal affinity chromatography and dialysis
Names used: RNase L

Garvie, C.W.; Vasanthavada, K.; Xiang, Q. Mechanistic insights into RNase L through use of an MDMX-derived multi-functional protein domain (2013), Biochim. Biophys. Acta, 1834, 1562-1571.
Organisms: Homo sapiens
Natural substrates and products: the enzyme cleaves single-stranded RNA molecules
Metals and ions: Mg2+ and ATP or ADP protect the enzyme from proteolytic cleavage
Activators (+): 2'-5'-oligoadenylate (short polyadenylate molecules that are connected by unique 2'-5' linkages, collectively referred to as 2-5A. 2-5A induces dimerization via the ANK domain and this dimerization correlates with activation of ribonuclease activity)
Function: the kinase-like region is required for the ribonuclease activity of the enzyme; physiological function (the ribonuclease RNase L is activated by the binding to 2'-5'-oligoadenylates and it proceeds to cleave single-stranded RNA molecules, ultimately leading to apoptosis of the virally infected cell)
Variants: generation of the truncated enzyme mutant RNase L(1-333) by insering a TEV cleavage site into the recombinant enzyme and cleaving it into two proteins, truncated enzyme comprising residues 432-741 shows proteolytic stability and no change in oligomeric state in the absence and presence ofMg2+ and ATP
Subunits: dimerization of recombinant, ZMP-domain-containing enzyme can be induced by a small organic molecule, RO-2443. But dimerization of RNase L induced by RO-2443 is not sufficient for activation of ribonuclease activity but requires a conformational rearrangement induced by 2'-5'-oligoadenylate that is distinct from the dimer induced by RO-2443
Molecular weight: 35000 Da (recombinant truncated enzyme RNase L(1-306), gel filtration); 37000 Da (recombinant truncated enzyme RNase L(1-333), gel filtration); 62100 Da (recombinant truncated enzyme RNase L(1-333) with bound 2'-5'-oligoadenylate, gel filtration)
Stability: Mg2+ and ATP or ADP protect the enzyme from proteolytic cleavage
Cloning: recombinant expression of His6-tagged enzyme with or without TEV cleavage site inserted after residue 333 and the amino acid sequence of ZMP comprised residues 15 to 129 of zebrafish MDMX with two mutations L46V and V95L, in Escherichia coli strain BL21(DE3) or in Spodoptera frugiperda Sf9 insect cells. The zebrafish sequence ZMP is a unique dimerization inducing domain and represents a tool protein for solving crystal structures of inhibitors binding to the p53-interacting domain of MDMX
Purification: recombinant His6-tagged enzyme variants from Escherichia coli strain BL21(DE3) or Spodoptera frugiperda Sf9 insect cells by ultracentrifugation, nickel affinity chromatography and gel filtration, dialysis, anion exchange chromatography, clevage by TEV protease and again nickel affinity chromatography, gel filtration and
Names used: RNase L

Gupta, A.; Rath, P.C. Expression of mRNA and protein-protein interaction of the antiviral endoribonuclease RNase L in mouse spleen (2014), Int. J. Biol. Macromol., 69, 307-318.
Organisms: Mus musculus, Mus musculus Swiss albino
Function: physiological function (interferon-inducible 2',5'-oligoadenylate-dependent ribonuclease L is a uniquely regulated endoribonuclease, a key player in the innate antiviral immune defense mechanismsof mammalian cells induced by interferons. The enzyme might have more general cellular functions through protein-protein interactions in the spleen for immune response in mammals. Cellular enzyme-interacting proteins from spleen are fibronectin precursor, beta-actin, troponin I, myosin heavy chain 9 (non-muscle), growth-arrest specific protein 11, clathrin light chain B, a putative uncharacterized protein (Ricken cDNA 8030451F13) isoform (CRA d) and alanyl tRNA synthetase) [Mus musculus]
Source tissue: brain [Mus musculus]; heart [Mus musculus]; kidney [Mus musculus]; liver [Mus musculus]; lung [Mus musculus]; RNase L mRNA is constitutively and differentially expressed in nine different mouse tissues, its level is maximal in immunological tissues (spleen, thymus and lungs), moderate in reproductive tissues (testis and prostate), and low in metabolic tissues (kidney, brain, liver and heart), semi-quantitative RT-PCR expression analysis, overview [Mus musculus]; prostate [Mus musculus]; spleen (high expression level) [Mus musculus]; testis [Mus musculus]; thymus [Mus musculus]
Cloning: expression of recombinant GST-fusion dominant negative mouse enzyme in Escherichia coli strain BL21, subcloning in Escherichia coli strain DH5alpha [Mus musculus]
Purification: recombinant GST-fusion dominant negative mouse enzyme from Escherichia coli strain BL21 by glutathione affinity chromatography [Mus musculus]
Names used: ribonuclease L [Mus musculus]; RNase L [Mus musculus]

de Leeuw, M.; Gonzalez, A.; Lanir, A.; Roiz, L.; Smirnoff, P.; Schwartz, B.; Shoseyov, O.; Almog, O. The 1.8 A crystal structure of ACTIBIND suggests a mode of action for T2 ribonucleases as antitumorigenic agents (2012), J. Med. Chem., 55, 1013-1020.
Organisms: Homo sapiens, Rattus norvegicus
Natural substrates and products: RNases are ubiquitous and efficient enzymes that hydrolyze RNA to 3' mononucleotides [Homo sapiens, Rattus norvegicus]
Function: the enzyme catalytic site, which is responsible for RNA degradation is composed of residues His51, His110, His115, Glu111, Trp54, Asp56, and Tyr62 which are involved in binding the target base. These residues are located on the surface of the molecule, thereby creating a cavity for the substrate [Rattus norvegicus]; physiological function (RNases are ubiquitous and efficient enzymes that hydrolyze RNA to 3' mononucleotides and also possess antitumorigenic and antiangiogenic activities. The enzyme binds actin and interferes with the cytoskeletal network structure, thereby inhibiting cell motility and invasiveness in cancer and in endothelial cells. Two structural elements create the binding site for actin, that is composed of one cysteine residue and one conserved amino acid region. The actin binding sites possibly interfere with the cytoskeleton network structure and as such may be responsible for the antitumorigenic and antiangiogenic activities of the enzyme) [Homo sapiens]; physiological function (RNases are ubiquitous and efficient enzymes that hydrolyze RNA to 3' mononucleotides and also possess antitumorigenic and antiangiogenic activities. The enzyme binds actin and interferes with the cytoskeletal network structure, thereby inhibiting cell motility and invasiveness in cancer and in endothelial cells. Two structural elements create the binding site for actin, that is composed of one cysteine residue and one conserved amino acid region. The actin binding sites possibly interfere with the cytoskeleton network structure and as such may be responsible for the antitumorigenic and antiangiogenic activities of the enzyme. The enzyme inhibits human umbilical vein endothelial cell tube formation) [Rattus norvegicus]
Post-translational modification: glycoprotein (the enzyme is a thermostable glycoprotein with two N-glycosylation sites at Asn74 and at Asn83. Both asparagine residues are part of an Asn-Xaa-Ser/Thr motif which is typical for N-glycosylation site) [Rattus norvegicus]
Subunits: x * 30558, glyosylated enzyme, mass spectrometry, x * 27660, sequence calculation [Rattus norvegicus]
Molecular weight: 27660 Da (x * 30558, glyosylated enzyme, mass spectrometry, x * 27660, sequence calculation) [Rattus norvegicus]; 30558 Da (x * 30558, glyosylated enzyme, mass spectrometry, x * 27660, sequence calculation) [Rattus norvegicus]
Crystal structure: purified enzyme, X-ray diffraction structure determination and analysis at 1.8 A resolution, modeling [Rattus norvegicus]
Names used: ACTIBIND [Rattus norvegicus]; RNaseT2 [Homo sapiens]; T2 ribonuclease [Homo sapiens, Rattus norvegicus]; T2 RNase [Homo sapiens, Rattus norvegicus]

Chakrabarti, A.; Ghosh, P.K.; Banerjee, S.; Gaughan, C.; Silverman, R.H. RNase L triggers autophagy in response to viral infections (2012), J. Virol., 86, 11311-11321.
Organisms: Homo sapiens
Natural substrates and products: the enzyme is active on rRNA, rRNA cleavage products are generated from intact ribosomes in ovarian cancer Hey1b cells
Substrates and products: the enzyme is active on rRNA
Activators (+): 2',5'-Oligoadenylate (mediates the enzyme activity, absolutely required for activity); a dephosphorylated form of 2',5'-oligoadenylate does not activate RNase L
Function: malfunction (virus-mediated autophagy is deficient in cells lacking RNase L, overview); physiological function (the 2',5'-oligoadenylate/RNase L system is a RNA virus-activated host RNase pathway that disposes of or processes viral and cellular single-stranded RNAs. Activation of RNase L during viral infections induces autophagy, autophagy induction by RNase L modulates viral growth)
Source tissue: HEY-1B cell
Names used: RNase L

Banerjee, S.; Chakrabarti, A.; Jha, B.K.; Weiss, S.R.; Silverman, R.H. Cell-type-specific effects of RNase L on viral induction of beta interferon (2014), mBio, 5, e00856.
Organisms: Mus musculus
Activators (+): 2',5'-Oligoadenylate (binds to and activates the enzyme. It is produced in response to viral double-stranded RNA by the 2',5'-oligoadenylate synthetase)
Function: metabolism (the interferon-inducible antiviral state is mediated in part by the 2',5'-oligoadenylate synthetase/RNase L system); physiological function (direct activation of the enzyme by transfection with 2',5'-oligoadenylate induces IFN-beta in embryonic fibroblasts but not in macrophages, RNA damage from the enzyme in virus-infected macrophages is likely responsible for reducing IFN-beta production. Apoptosis is known to occur in cells that sustain high levels of RNA damage due to RNase L enzyme activity)
Source tissue: embryonic fibroblast
Names used: RNase L

Huang, H.; Zeqiraj, E.; Dong, B.; Jha, B.K.; Duffy, N.M.; Orlicky, S.; Thevakumaran, N.; Talukdar, M.; Pillon, M.C.; Ceccarelli, D.F.; Wan, L.C.; Juang, Y.C.; Mao, D.Y.; Gaughan, C.; Brinton, M.A.; Perelygin, A.A.; Kourinov, I.; Guarne, A.; Silverman, R.H.; Sicheri, F. Dimeric structure of pseudokinase RNase L bound to 2-5A reveals a basis for interferon-induced antiviral activity (2014), Mol. Cell, 53, 221-234.
Organisms: Homo sapiens, Sus scrofa
Activators (+): 2',5'-Oligoadenylate the enzyme's pseudokinase domain is involved in the natural activator sensing, binding site and structure, modeling, overview. Quantitative determination of specific binding of the full-length enzyme and of isolated enzyme ANK domain to immobilized biotinylated 2',5'-oligoadenylate [Homo sapiens, Sus scrofa]
Function: evolution involvement of the pseudokinase domain of the enzyme cofactor sensing, nucleotide binding, dimerization, and ribonuclease functions highlights the evolutionary adaptability of the eukaryotic protein kinase fold [Homo sapiens, Sus scrofa]; involvement of the pseudokinase domain of the enzyme activator sensing, nucleotide binding, dimerization, and ribonuclease functions [Homo sapiens, Sus scrofa]; physiological function RNase L is an ankyrin repeat domain-containing dual endoribonuclease-pseudokinase that is activated by unusual 2',5'-oligoadenylate second messengers and impedes viral infections in higher vertebrates. The enzyme is important in interferon-regulated antiviral innate immunity. Molecular basis for the regulation of the enzyme's antiviral function, overview [Homo sapiens, Sus scrofa]
Variants: K390R the mutation in the kinase ATP binding site of the nezyme results in greatly impaired RNase activity [Sus scrofa]; K392R the mutation in the kinase ATP binding site of the nezyme results in greatly impaired RNase activity [Homo sapiens]
Subunits: dimer the dimer configuration of full-length enzyme arises from the intertwining of two promoters through a 155° twisting action across the ANK domain-PK domain junction, which gives rise to the appearance of an exchange of ANK and PK domains between protomers, back-to-back dimer arrangement. Dimerization of the ANK domain is facilitated by a head-to-tail arrangement with concave surfaces facing inward. Kinase domain-ANK domain contacts, overview [Homo sapiens, Sus scrofa]; More consisting of nine alpha helices with a 19-residue disordered sequence (residues 644-662, harboring a 12-residue porcine-specific insertion) between helices alpha3 and alpha4, RNase domain structure, overview. The ANK domain of porcine RNase L adopts a crescent-shaped structure consisting of a stack of nine ankyrin repeats, each possessing a characteristic loop-helix1-loop-helix2-loop architecture [Sus scrofa]
Crystal structure: enzyme with bound natural activator 2',5'-oligoadenylate and with and without ADP or the nonhydrolysable ATP mimetic AMP-PNP, X-ray diffraction structure determination and analysis at 2.5 A resolution and small-angle X-ray scattering structure determination and analysis at 3.25 A resolution [Sus scrofa]
Cloning: expression of wild-type and mutant enzymes in HeLa-M cell and in Escherichia coli as TEV-cleavable GST fusion proteins [Sus scrofa]
Purification: recombinant GST-tagged wild-type and mutant enzymes from Escherichia coli by glutathione affinity chromatography and TEV-cleavage [Sus scrofa]
Names used: RNase L [Homo sapiens, Sus scrofa]

Thorn, A.; Steinfeld, R.; Ziegenbein, M.; Grapp, M.; Hsiao, H.H.; Urlaub, H.; Sheldrick, G.M.; Gaertner, J.; Kraetzner, R. Structure and activity of the only human RNase T2 (2012), Nucleic Acids Res., 40, 8733-8742.
Organisms: Homo sapiens
Protein: RNASET2 (O00584)
Substrates and products: substrate is yeast RNA
Metals and ions: no significant inhibitory effect of cobalt, nickel or magnesium at 50 mM concentration
Inhibitors (-): Cu2+ (complete inhibition at 50 mM); Zn2+ (complete inhibition at 50 mM)
Function: evolution (RNase T2 is the only member of the Rh/T2/S family of acidic hydrolases in humans, its structure shows a typical fold for members of the T2 RNase family with seven alpha-helices and eight beta-strands constituting an alpha+beta motif, as most of the central anti-parallel beta-sheet is clearly separated in the sequence from the helical parts. The alpha + beta core fold shows high similarity to those of known T2 RNase structures from plants, while, in contrast, the external loop regions show distinct structural differences); malfunction (mutations in the gene of human enzyme RNase T2 are associated with white matter disease of the human brain showing bilateral temporal lobe cysts and multifocal white matter lesions which lead to psychomotor impairments,spasticity and epilepsy); enzyme mode of action independent of its enzymatic activity, overview. The enzyme has four disulfide bridges, connecting cysteine residues 48/55, 75/121, 184/241 and 202/213, its catalytic site comprises residues His65, His113, Glu114, Lys117 and His118
Source tissue: brain; white matter
Post-translational modification: glycoprotein (N-linked glycoprotein, enzyme activity is independent of glycosylation, deglycosylation by EndoH leaving one N-acetyl glucosamine residue at each of the N-glycosylation sites)
pH optimum: 4.6-6 (assay at)
Temperature optimum: 37 °C (assay at)
Crystal structure: purified enzyme, hanging drop vapour diffusion method, mixing of 0.002 ml of 9.2 mg/ml protein in 20 mM acetate, pH 6.0, and 20 mM NaCl, with 0.002 ml of reservoir solution containing 0.2 M NH4NO3 and 15% PEG 3350, equilibration over 0.6 ml of reservoir solution, X-ray diffraction structure determination and analysis at 1.6 A resolution
Cloning: recombinant expression of His-tagged enzyme
Purification: recombinant His-tagged enzyme by metal affinity chromatography, deglycosylation, concanavalin A affinity chromatography and gel filtration
Names used: RNase T2

Zhang, A.; Dong, B.; Doucet, A.J.; Moldovan, J.B.; Moran, J.V.; Silverman, R.H. RNase L restricts the mobility of engineered retrotransposons in cultured human cells (2014), Nucleic Acids Res., 42, 3803-3820.
Organisms: Homo sapiens
Activators (+): 2',5'-Oligoadenylate
Function: malfunction (siRNA-mediated depletion of endogenous enzyme in the human ovarian cancer cell line Hey1b increased the levels of LINE-1 retrotransposition by about 2fold. Recombinant expression of wild-type and a constitutively active deletion mutant enzyme form, but not a catalytically inactive enzyme mutant R667A, impair the mobility of engineered human LINE-1 and mouse intracisternal A-type particle retrotransposons in cultured human cells); physiological function (the enzyme might function as a suppressor of structurally distinct retrotransposons, endogenous RNase L restricts L1 retrotransposition, overview. Wild-type enzyme, but not enzyme mutant R667A, prevents formation of LINE-1 cytoplasmic foci)
Source tissue: HeLa cell (e.g. ATCC CCL-2 and S3, express normal enzyme level, while strain HeLa-M is defective in RNase L expression)
Variants: deletion mutant NDELTA385 is a constitutively active form of RNase L; R667A (a catalytically inactive RNase L mutant)
Cloning: expression of FLAG-tagged wild-type, R667A mutant, and NDELTA385 deletion enzyme mutant in HeLa-M cells
Names used: RNase L

Ambrosio, L.; Morriss, S.; Riaz, A.; Bailey, R.; Ding, J.; MacIntosh, G.C. Phylogenetic analyses and characterization of RNase X25 from Drosophila melanogaster suggest a conserved housekeeping role and additional functions for RNase T2 enzymes in protostomes (2014), PLoS ONE, 9, e105444.
Organisms: Drosophila melanogaster, Drosophila melanogaster w1118/w1118, Protostomia
Substrates and products: assay substrate is Torula yeast RNA [Drosophila melanogaster, Drosophila melanogaster w1118/w1118]
Function: evolution (RNase T2 family, phylogenetic analysis, gene duplication events seem to have happened independently in each phylum. RNase T2 genes have undergone duplication events followed by divergence in several phyla, including the loss of catalytic residues, and suggest that RNase T2 proteins have acquired additional functions. Among those, it is likely that a role in host immunosuppression evolved independently in several groups, including parasitic Platyhelminthes and parasitoid wasps) [Protostomia]; evolution (RNase X25 belongs to the RNase T2 family which harbors enzymes associated with the secretory pathway that are almost absolutely conserved in all eukaryote) [Drosophila melanogaster]; metabolism (cellular functions of RNase T2 proteins are associated with RNA recycling and maintenance of cellular homeostasis) [Drosophila melanogaster]; physiological function (RNase X25 enzyme has a housekeeping role in recycling RNA and in stress responses, it is the major contributor of ribonuclease activity in flies, correlation between induction of RNase X25 expression and autophagy) [Drosophila melanogaster]
Expression: up-regulated (RNase X25 enzyme expression is elevated in response to nutritional and oxidative stresses) [Drosophila melanogaster]
Source tissue: developmental profile of Drosophila melanogaster enzyme activities, overview [Drosophila melanogaster]
pH optimum: 6 (assay at, the enzyme has an acidic pH preference) [Drosophila melanogaster]
Cloning: DNA and amino acid sequence determination and analysis, phylogenetic analysis [Drosophila melanogaster]
Names used: RNase T2 [Drosophila melanogaster, Protostomia]; RNase X25 [Drosophila melanogaster]